Regulon: glmS regulon
Species: Roseiflexus castenholzii DSM 13941
Database: RegPrecise 3
Biological process: Amino sugar metabolism
Effector: Glucosamine-6-phosphate
Regulator family: RF00234
Regulog: glmS - Chloroflexia
Regulator type: RNA regulatory element
Size: 1 genes in 1 operons
Method: comparative genomics reconstruction; positions are relative to the first gene's start codon

Regulated operons:
- glmS. Element: CCAGGCGCGCCGCCG... at -405 (score 25.8). Genes: glmS (Rcas_1205): Glucosamine--fructose-6-phosphate aminotransferase [isomerizing] (EC 2.6.1.16).
